Reaction: 4-demethyl-7-[(3S)-3-amino-3-carboxypropyl]wyosine(37) in tRNA(Phe) + S-adenosyl-L-methionine = 7-[(3S)-3-amino-3-carboxypropyl]wyosine(37) in tRNA(Phe) + S-adenosyl-L-homocysteine
Not balanced or not checked.

The same reaction in each source database:
- Rhea: 4-demethyl-7-[(3S)-3-amino-3-carboxypropyl]wyosine(37) in tRNA(Phe) + S-adenosyl-L-methionine = 7-[(3S)-3-amino-3-carboxypropyl]wyosine(37) in tRNA(Phe) + S-adenosyl-L-homocysteine + H(+)

Names: tRNA(Phe) 7-[(3-amino-3-carboxypropyl)-4-demethylwyosine(37)-N(4)]-methyltransferase
EC numbers: 2.1.1.282 (tRNA(Phe) 7-[(3-amino-3-carboxypropyl)-4-demethylwyosine(37)-N(4)]-methyltransferase)
Source identifiers: Rhea 36635
MetaNetX MNXR167189
